An enzyme

This enzyme is Transferred to 1.8.1.12.
EC 1.6.4.8
Class: Oxidoreductases > Acting on NADH or NADPH > With a disulfide as acceptor (deleted sub-subclass)

Comment
Transferred entry: trypanothione reductase. Now EC 1.8.1.12, trypanothione-disulfide reductase

History
EC 1.6.4.8 created 1989, deleted 2002
